# ACADVL
Type: protein
Organism: Homo sapiens
Identifier: P49748
Protein name: Very long-chain acyl-CoA dehydrogenase, mitochondrial

Curated causal relations that act on it:
PRKACA (cAMP-dependent protein kinase catalytic subunit alpha) up-regulates the activity of ACADVL by phosphorylation at Ser586 (VVVLSRAsRSLSEGH).
  Evidence (PMID 19889959; in vitro): As shown in Fig. 2C, an in vitro kinase assay carried out using PKA and a GST fusion protein containing the COOH-terminal 258 amino acids showed the protein to be efficiently phosphorylated in a time-dependent manner.  Furthermore, a phosphorylation-negative mutant (S586A) VLCAD shows reduced electron transfer activity and a strong dominant-negative effect on fatty acid beta-oxidation.